Organism: Homo sapiens

Regulation collected from pathway and interaction resources:
1. E2F4 (Transcription factor E2F4) regulates transcription of [this gene product] [HTRIdb; PMID 17531812]

Intercellular roles and location: adhesion, cell adhesion, cell surface, cell surface enzyme, ecm regulator, intracellular, plasma membrane, transmembrane

Target: SPAM1
Identifier: P38567
Protein name: Hyaluronidase PH-20